Pathway: peptidyl-diphthamide biosynthesis
Organism: Methanococcoides burtonii (strain DSM 6242 / NBRC 107633 / OCM 468 / ACE-M)

Class: Protein modification

Member: Diphthine synthase, gene dphB (Mbur_0971), UniProt Q12XB4, EC 2.1.1.98
  2-[(3S)-amino-3-carboxypropyl]-L-histidyl-[translation elongation factor 2] + 3 S-adenosyl-L-methionine = diphthine-[translation elongation factor 2] + 3 S-adenosyl-L-homocysteine + 3 H(+) [RHEA:36415]
  Evidence for the pathway: by sequence model
